Tricarboxylic acid cycle in Bacillus cereus (strain 03BB102)

Class: Carbohydrate metabolism

Sub-pathway: oxaloacetate from (S)-malate (quinone route)
Step 1 of 1: Probable malate:quinone oxidoreductase, gene mqo (BCA_3044), UniProt C1EYZ6, EC 1.1.5.4
  (S)-malate + a quinone = a quinol + oxaloacetate [RHEA:46012]
  Cofactors: FAD
  Evidence for the pathway: by sequence model

Sub-pathway: succinate from succinyl-CoA (ligase route)
Step 1 of 1: Succinate--CoA ligase [ADP-forming] subunit beta, gene sucC (BCA_3935), UniProt C1EP60, EC 6.2.1.5
  succinyl-CoA + ADP + phosphate => succinate + ATP + CoA [RHEA:17661]
  succinyl-CoA + GDP + phosphate => GTP + succinate + CoA [RHEA:22120]
  Cofactors: Mg(2+)
  Function: Succinyl-CoA synthetase functions in the citric acid cycle (TCA), coupling the hydrolysis of succinyl-CoA to the synthesis of either ATP or GTP and thus represents the only step of substrate-level phosphorylation in the TCA. The beta subunit provides nucleotide specificity of the enzyme and binds the substrate succinate, while the binding sites for coenzyme A and phosphate are found in the alpha subunit.
  Evidence for the pathway: by sequence model
